Organism: Homo sapiens
Source: HTRIdb
Content: experimentally verified transcription factor binding to human genes, grouped by technique and paper

Electrophoretic Mobility Shift Assay, PMID 15677453 (1):
IGF1

Transcription factor: STAT5B (signal transducer and activator of transcription 5B)
